Compound: Methylprotodioscin
KEGG compound C17468

Properties
* Formula: C52H86O22
* Exact mass: 1062.5611
* Mol weight: 1063.22

Classification
* Phytochemical compounds > Terpenoids > Steroids > Furostan
* Glycosides > O-glycosides > Saponins > Steroid

Cross-references
* CAS: 54522-52-0
* PubChem: 96023816
* ChEBI: 81110
* KNApSAcK: C00030764
* NIKKAJI: J442.601K
